MNXR184902: reaction in the MetaNetX namespace

Reaction: 2 Vitamin B12r (MNXM1104738) + Reduced-Flavoproteins (MNXM728243) = 2 Cbl (MNXM1104756) + Oxidized-Flavoproteins (MNXM729102)
Not balanced or not checked.
Compounds:
- Vitamin B12r (MNXM1104738; seedM:cpd00423), C62H87CoN13O14P, charge -1, SMILES CC1=C(C)C=C2C(=C1)N1C=[N+]2[C@H]2O[C@H](CO)[C@@H](OP(=O)([O-])O[C@H](C)CNC(=O)CC[C@@]3(C)C4=C(C)C5=[N+]6C(=CC7=C(CCC(N)=O)[C@](C)(CC(N)=O)C8=C(C)C9=[N+]%10[C@@](C)([C@@H]([C@@H]3CC(N)=O)N4[Co-3]16%10N78)[C@@](C)(CC(N)=O)[C@@H]9CCC(N)=O)C(C)(C)[C@@H]5CCC(N)=O)[C@H]2O
- Reduced-Flavoproteins (MNXM728243; seedM:cpd28070), C12H11N4O2*, charge 0, SMILES [*]N1C2=CC(C)=C(C)C=C2NC2C(=O)NC(=O)N=C21
- Cbl (MNXM1104756; seedM:cpd00635), C62H87CoN13O14P, charge -2, SMILES CC1=C(C)C=C2C(=C1)N1C=[N+]2[C@H]2O[C@H](CO)[C@@H](OP(=O)([O-])O[C@H](C)CNC(=O)CC[C@@]3(C)C4=C(C)C5=[N+]6C(=CC7=C(CCC(N)=O)[C@](C)(CC(N)=O)C8=C(C)C9=[N+]%10[C@@](C)([C@@H]([C@@H]3CC(N)=O)N4[Co-4]16%10N78)[C@@](C)(CC(N)=O)[C@@H]9CCC(N)=O)C(C)(C)[C@@H]5CCC(N)=O)[C@H]2O
- Oxidized-Flavoproteins (MNXM729102; seedM:cpd27744), C12H9N4O2*, charge 0, SMILES [*]N1C2=CC(C)=C(C)C=C2N=C2C(=O)NC(=O)N=C21

The same reaction in each source database:
- ModelSEED rxn42992: 3 H+ + 2 Cbl + Oxidized-Flavoproteins = 2 Vitamin B12r + Reduced-Flavoproteins
